EC 2.1.1.103: phosphoethanolamine N-methyltransferase (BRENDA) (part 1 of 3)
Reaction: S-adenosyl-L-methionine + Ethanolamine phosphate = S-adenosyl-L-homocysteine + N-methylethanolamine phosphate
Class: Transferases > Transferring one-carbon groups > Methyltransferases
Synonyms: AtNMT1, More, PEAMT, PEAMT1, Pfpmt, phosphodimethylethanolamine methyltransferase, phosphoethanolamine methyltransferase, phosphoethanolamine N-methyltransferase, phosphomethylethanolamine N-methyltransferase, PMEAMT, PMT, PMT-1, PMT1, PMT2, S-adenosyl-L-methionine:phosphoethanolamine N-methyltransferase, SoPEAMT
KEGG pathways: Biosynthesis of secondary metabolites; Glycerophospholipid metabolism
MetaCyc pathways: choline biosynthesis I; phosphatidylcholine biosynthesis II; phosphatidylcholine biosynthesis III; phosphatidylcholine biosynthesis IV; phosphatidylcholine biosynthesis V
BRENDA pathways: phosphatidylethanolamine bioynthesis

Protein in Plasmodium falciparum: PMT (Q6T755) (PMT (Q6T755): expression in Saccharomyces cerevisiae) [Pessi 2005]; PMT (Q6T755) (expression in Escherichia coli) [Pessi 2004]; studied in [Witola 2006, Bezsonova 2013, Bobenchik 2010]; gene PfPMT [Witola 2007, Witola 2008]; PMT (Q6T755) (gene PfPMT) [Reynolds 2008]; PMT (Q6T755) [Lee 2012a, Lee 2012b, Saen-Oon 2014, Singh 2019, Krause 2018]; PMT (Q8IDQ9) [Bobenchik 2013]
Natural substrates and products in Plasmodium falciparum: enzyme is directly coupled to the Kennedy pathway for the de novo synthesis of phosphatidylcholine [Pessi 2005]; S-adenosyl-L-methionine + ethanolamine phosphate -> S-adenosyl-L-homocysteine + N-methylethanolamine phosphate (the enzyme plays an important role in the biosynthetic pathway of phosphatidylcholine by providing the precursor phosphocholine via a three step S-adenosyl-L-methionine-dependent methylation of phosphoethanolamine. The enzyme function is directly coupled to the Kennedy pathway) [Pessi 2005]; enzyme is involved in biosynthesis of phosphatidylcholine via phosphoethanolamine methylation. Model of pathway [Pessi 2004]; S-adenosyl-L-methionine + ethanolamine phosphate -> S-adenosyl-L-homocysteine + N-methylethanolamine phosphate (plays a critical role in the synthesis of phosphatidylcholine via the serine decarboxylase-phosphoethanolamine methyltransferase pathway) [Witola 2006]; S-adenosyl-L-methionine + phosphoethanolamine -> S-adenosyl-L-homocysteine + methylethanolamine phosphate (the phosphoethanolamine methyltransferase is a critical enzyme in the the plant-like serine decarboxylase-phosphoethanolamine methyltransferase, SDPM, pathway, and is downregulated at the transcriptional level as well as targeted for degradation by the proteasome in the presence of choline) [Witola 2007]; the transmethylation of phosphatidylethanolamine plays a role in the biosynthesis of phosphatidylcholine via the serine-decarboxylase phosphoethanolamine-methyltransferase pathway, which is important in the parasite's growth and survival, overview [Witola 2008]; S-adenosyl-L-methionine + phosphoethanolamine -> S-adenosyl-L-homocysteine + methylethanolamine phosphate (the enzyme catalyzes one step of the the three-step methylation of phosphoethanolamine to phosphocholine) [Witola 2008]; S-adenosyl-L-methionine + phosphoethanolamine -> S-adenosyl-L-homocysteine + methylethanolamine phosphate (Plasmodium falciparum PMT plays a critical role in the synthesis of phosphatidylcholine via a plant-like pathway involving serine decarboxylation and phosphoethanolamine methylation) [Reynolds 2008]; S-adenosyl-L-methionine + ethanolamine phosphate -> S-adenosyl-L-homocysteine + N-methylethanolamine phosphate [Lee 2012b, Saen-Oon 2014, Bobenchik 2013]
Substrates and products in Plasmodium falciparum: no substrate: phosphatidyl ethanolamine [Pessi 2005]; S-adenosyl-L-methionine + ethanolamine phosphate -> S-adenosyl-L-homocysteine + N-methylethanolamine phosphate [Pessi 2005, Pessi 2004, Witola 2008]; S-adenosyl-L-methionine + phosphoethanolamine -> S-adenosyl-L-homocysteine + methylethanolamine phosphate [Witola 2007, Witola 2008]; S-adenosyl-L-methionine + phosphoethanolamine -> S-adenosyl-L-homocysteine + methylethanolamine phosphate (amino acids Asp61, Gly83, and Asp128 play a critical role in enzyme activity. Asp-61 is located within the VLDIGSGLG motif I of PfPMT conserved in all PMTs, mutational analysis of PfPMT substrate binding, overview) [Reynolds 2008]; 3 S-adenosyl-L-methionine + phosphoethanolamine -> 3 S-adenosyl-L-homocysteine + phosphocholine [Bezsonova 2013, Bobenchik 2010]; 3 S-adenosyl-L-methionine + phosphoethanolamine -> 3 S-adenosyl-L-homocysteine + phosphocholine (overall reaction) [Lee 2012a]; S-adenosyl-L-methionine + phosphodimethylethanolamine -> S-adenosyl-L-homocysteine + phosphocholine [Lee 2012a]; S-adenosyl-L-methionine + phosphoethanolamine -> S-adenosyl-L-homocysteine + phosphomonomethylethanolamine [Lee 2012a]; S-adenosyl-L-methionine + phosphomonomethylethanolamine -> S-adenosyl-L-homocysteine + phosphodimethylethanolamine [Lee 2012a]; S-adenosyl-L-methionine + N,N-dimethylethanolamine phosphate -> S-adenosyl-L-homocysteine + phosphocholine [Saen-Oon 2014]
Cofactors in Plasmodium falciparum: S-adenosyl-L-methionine [Witola 2007, Witola 2008, Reynolds 2008]
Inhibitors (-) in Plasmodium falciparum: miltefosine (50% inhibition at 0.05 mM, 90% inhibition at 0.1 mM) [Pessi 2004]; not inhibitory: clofibric acid [Pessi 2004]; phosphocholine (product inhibition, 50% inhibition at 0.05 mM) [Pessi 2004]; S-adenosyl-L-homocysteine (50% inhibition at 0.05 mM) [Pessi 2004]; enzyme expression is suppressed by choline [Witola 2007]; amodiaquine (complete inhibition at 0.025 mM) [Bobenchik 2010]; dodecyltrimethylammonium (25% inhibition at 0.5 mM) [Bobenchik 2010]; hexadecyltrimethylammonium (about 50% inhibition at 0.1 mM) [Bobenchik 2010]; miltefosine (about 60% inhibition at 0.1 mM, complete loss of activity at 0.15 mM) [Bobenchik 2010]; not inhibited by 2,3-dichloro-methylbenzyl-amine, chloroquine, and dodecyltrimethylammonium at concentrations up to 0.1 mM [Bobenchik 2010]; sinefungin [Lee 2012a]; amodiaquine (i.e. 4-[(7-chloroquinolin-4-yl)amino]-2-[(diethylamino)methyl]phenol) [Lee 2012b]; Chloroquine [Lee 2012b]; primaquine [Lee 2012b]; NSC-109268 [Bobenchik 2013]; NSC-125034 [Bobenchik 2013]; NSC-150080 [Bobenchik 2013]; NSC-158011 (competitive inhibitor) [Bobenchik 2013]; NSC-22225 [Bobenchik 2013]; NSC-310551 [Bobenchik 2013]; NSC-323241 [Bobenchik 2013]; NSC-348401 [Bobenchik 2013]; NSC-39225 [Bobenchik 2013]; NSC-641296 [Bobenchik 2013]; NSC-668394 [Bobenchik 2013]; (3S)-1-(4-hydroxyphenyl)-N-[(2S)-1-[[2-(1H-indol-3-yl)ethyl]amino]-1-oxopropan-2-yl]-5-oxopyrrolidine-3-carboxamide (i.e. ZINC12882412. Compound has good druglike properties and affinity for Pmt and inhibits Plasmodium falciparum growth with IC50 value of 2.1 microM. It is nontoxic in vitro against HEK-293 cells) [Singh 2019]; N-[5-[(9,10-dimethoxy-4-oxo-6,7-dihydro-4H-pyrimido[6,1-a]isoquinolin-2-yl)amino]pentyl]propanamide (i.e. ZINC02103914. Compound has good druglike properties and affinity for Pmt and inhibits Plasmodium falciparum growth with IC50 value of 3 microM. It is nontoxic in vitro against HEK-293 cells) [Singh 2019]
IC50 in Plasmodium falciparum: 0.46 mM for primaquine (pH and temperature not specified in the publication) [Lee 2012b]; 0.554 mM for Chloroquine (pH and temperature not specified in the publication) [Lee 2012b]; 1.35 mM for amodiaquine (pH and temperature not specified in the publication) [Lee 2012b]; 0.0008 mM for NSC-22225 (at pH 8.6 and 37°C) [Bobenchik 2013]; 0.005 mM for NSC-39225 (at pH 8.6 and 37°C) [Bobenchik 2013]; 0.003 mM for N-[5-[(9,10-dimethoxy-4-oxo-6,7-dihydro-4H-pyrimido[6,1-a]isoquinolin-2-yl)amino]pentyl]propanamide (pH not specified in the publication, temperature not specified in the publication) [Singh 2019]; 0.009 mM for (3S)-1-(4-hydroxyphenyl)-N-[(2S)-1-[[2-(1H-indol-3-yl)ethyl]amino]-1-oxopropan-2-yl]-5-oxopyrrolidine-3-carboxamide (pH not specified in the publication, temperature not specified in the publication) [Singh 2019]
KM in Plasmodium falciparum: 0.079 mM for Ethanolamine phosphate (pH 8.6, 37°C) [Pessi 2004]; 0.153 mM for S-adenosyl-L-methionine (pH 8.6, 37°C) [Pessi 2004]; kinetics [Reynolds 2008]; 0.0352 mM for S-adenosyl-L-methionine [Reynolds 2008]; 0.0661 mM for Phosphoethanolamine [Reynolds 2008]; 0.0299 mM for S-adenosyl-L-methionine (using phosphoethanolamine as cosubstrate pH and temperature not specified in the publication) [Lee 2012a]; 0.0331 mM for S-adenosyl-L-methionine (using phosphodimethylethanolamine as cosubstrate, pH and temperature not specified in the publication) [Lee 2012a]; 0.0542 mM for Phosphoethanolamine (pH and temperature not specified in the publication) [Lee 2012a]; 0.0668 mM for phosphodimethylethanolamine (pH and temperature not specified in the publication) [Lee 2012a]; 0.181 mM for phosphomonomethylethanolamine (pH and temperature not specified in the publication) [Lee 2012a]; 0.054 mM for Ethanolamine phosphate (wild type enzyme, at pH 8.0 and 20°C) [Saen-Oon 2014]; 0.181 mM for N,N-dimethylethanolamine phosphate (wild type enzyme, at pH 8.0 and 20°C) [Saen-Oon 2014]; 0.773 mM for N,N-dimethylethanolamine phosphate (mutant enzyme D128N, at pH 8.0 and 20°C) [Saen-Oon 2014]; 0.786 mM for N,N-dimethylethanolamine phosphate (mutant enzyme D128A, at pH 8.0 and 20°C) [Saen-Oon 2014]; 7.99 mM for Ethanolamine phosphate (mutant enzyme D128A, at pH 8.0 and 20°C) [Saen-Oon 2014]; 21.17 mM for Ethanolamine phosphate (mutant enzyme D128N, at pH 8.0 and 20°C) [Saen-Oon 2014]
kcat in Plasmodium falciparum: 0.39 s-1 for S-adenosyl-L-methionine (using phosphoethanolamine as cosubstrate pH and temperature not specified in the publication) [Lee 2012a]; 0.49 s-1 for S-adenosyl-L-methionine (using phosphodimethylethanolamine as cosubstrate, pH and temperature not specified in the publication) [Lee 2012a]; 1.82 s-1 for Phosphoethanolamine (pH and temperature not specified in the publication) [Lee 2012a]; 3.08 s-1 for phosphodimethylethanolamine (pH and temperature not specified in the publication) [Lee 2012a]; 3.63 s-1 for phosphomonomethylethanolamine (pH and temperature not specified in the publication) [Lee 2012a]; 0.005 s-1 for Ethanolamine phosphate (mutant enzyme D128N, at pH 8.0 and 20°C) [Saen-Oon 2014]; 0.022 s-1 for Ethanolamine phosphate (mutant enzyme D128A, at pH 8.0 and 20°C) [Saen-Oon 2014]; 0.367 s-1 for N,N-dimethylethanolamine phosphate (mutant enzyme D128N, at pH 8.0 and 20°C) [Saen-Oon 2014]; 1.483 s-1 for N,N-dimethylethanolamine phosphate (mutant enzyme D128A, at pH 8.0 and 20°C) [Saen-Oon 2014]; 1.82 s-1 for Ethanolamine phosphate (wild type enzyme, at pH 8.0 and 20°C) [Saen-Oon 2014]; 3.08 s-1 for N,N-dimethylethanolamine phosphate (wild type enzyme, at pH 8.0 and 20°C) [Saen-Oon 2014]
kcat/KM in Plasmodium falciparum: 13.1 mM-1 s-1 for S-adenosyl-L-methionine (using phosphoethanolamine as cosubstrate pH and temperature not specified in the publication) [Lee 2012a]; 14.7 mM-1 s-1 for S-adenosyl-L-methionine (using phosphodimethylethanolamine as cosubstrate, pH and temperature not specified in the publication) [Lee 2012a]; 20.07 mM-1 s-1 for phosphomonomethylethanolamine (pH and temperature not specified in the publication) [Lee 2012a]; 33.52 mM-1 s-1 for Phosphoethanolamine (pH and temperature not specified in the publication) [Lee 2012a]; 46.16 mM-1 s-1 for phosphodimethylethanolamine (pH and temperature not specified in the publication) [Lee 2012a]; 0.00025 mM-1 s-1 for Ethanolamine phosphate (mutant enzyme D128N, at pH 8.0 and 20°C) [Saen-Oon 2014]; 0.00271 mM-1 s-1 for Ethanolamine phosphate (mutant enzyme D128A, at pH 8.0 and 20°C) [Saen-Oon 2014]; 0.474 mM-1 s-1 for N,N-dimethylethanolamine phosphate (mutant enzyme D128N, at pH 8.0 and 20°C) [Saen-Oon 2014]; 1.887 mM-1 s-1 for N,N-dimethylethanolamine phosphate (mutant enzyme D128A, at pH 8.0 and 20°C) [Saen-Oon 2014]; 17.04 mM-1 s-1 for N,N-dimethylethanolamine phosphate (wild type enzyme, at pH 8.0 and 20°C) [Saen-Oon 2014]; 33.64 mM-1 s-1 for Ethanolamine phosphate (wild type enzyme, at pH 8.0 and 20°C) [Saen-Oon 2014]
Function in Plasmodium falciparum: malfunction (knock-out of the PMT gene encoding the phosphoethanolamine methyltransferase enzyme completely abrogates the biosynthesis of phosphatidylcholine via the serine-decarboxylase-phosphoethanolamine-methyltransferase pathway, loss of PMT results in significant defects in parasite growth, multiplication, and viability, suggesting that this gene plays an important role in the pathogenesis of intraerythrocytic Plasmodium parasites) [Witola 2008]; malfunction (disruption of enzyme activity results in severe defects in important cellular processes such as development, replication, survival and sexual maturation and differentiation) [Bezsonova 2013]; physiological function (the enzyme is essential for normal growth and development) [Saen-Oon 2014]; malfunction (parasites lacking the enzyme are incapable of producing mature gametocytes and are not transmitted to mosquitoes) [Bobenchik 2013]; physiological function (the enzyme is required for gametocyte development, maturation, and transmission to mosquitoes) [Bobenchik 2013]
Localisation in Plasmodium falciparum: Golgi apparatus [Witola 2006]; membrane [Bobenchik 2013]; soluble [Krause 2018]
Source tissue in Plasmodium falciparum: trophozoite [Witola 2006]
Variants in Plasmodium falciparum: construction of knockout mutants, disruption of the PfPMT gene results in a complete loss of phosphatidylcholine biosynthesis via the serine-decarboxylase phosphoethanolamine-methyltransferase, SDPM, pathway and severe growth and survival defects, phenotype, overview [Witola 2008]; D128A (site-directed mutagenesis, inactive mutant, which fails to complement the mutant Saccharomyces cerevisiae strain pem1DELTApem2DELTA, overview) [Reynolds 2008]; D128E (site-directed mutagenesis, inactive mutant, which fails to complement the mutant Saccharomyces cerevisiae strain pem1DELTApem2DELTA, overview) [Reynolds 2008]; D128N (site-directed mutagenesis, inactive mutant, which fails to complement the mutant Saccharomyces cerevisiae strain pem1DELTApem2DELTA, overview) [Reynolds 2008]; D61A (site-directed mutagenesis, inactive mutant, which fails to complement the mutant Saccharomyces cerevisiae strain pem1DELTApem2DELTA, overview) [Reynolds 2008]; D61E (site-directed mutagenesis, inactive mutant, which fails to complement the mutant Saccharomyces cerevisiae strain pem1DELTApem2DELTA, overview) [Reynolds 2008]; D61N (site-directed mutagenesis, inactive mutant, which fails to complement the mutant Saccharomyces cerevisiae strain pem1DELTApem2DELTA, overview) [Reynolds 2008]; G153A (site-directed mutagenesis, the PfPMT mutant complements the mutant Saccharomyces cerevisiae strain pem1DELTApem2DELTA, overview) [Reynolds 2008]; G63A (site-directed mutagenesis, the PfPMT mutant complements the mutant Saccharomyces cerevisiae strain pem1DELTApem2DELTA, overview) [Reynolds 2008]; G83A (site-directed mutagenesis, inactive mutant, which fails to complement the mutant Saccharomyces cerevisiae strain pem1DELTApem2DELTA, overview) [Reynolds 2008]; construction of 24 mutants of PMT [Reynolds 2008]; D110A (the mutant shows about 37% of wild type activity) [Lee 2012a]; D110N (the mutant shows about 80% of wild type activity) [Lee 2012a]; D61A (the mutant shows about 35% of wild type activity) [Lee 2012a]; D61N (the mutant shows about 68% of wild type activity) [Lee 2012a]; D85A (inactive) [Lee 2012a]; D85N (inactive) [Lee 2012a]; H132A (inactive) [Lee 2012a]; H132N (inactive) [Lee 2012a]; H132Q (inactive) [Lee 2012a]; I86A (the mutant shows about 10% of wild type activity) [Lee 2012a]; I86F (the mutant shows about 16% of wild type activity) [Lee 2012a]; K247A (inactive) [Lee 2012a]; K247M (inactive) [Lee 2012a]; Q18N (the mutant shows about 20% of wild type activity) [Lee 2012a]
Variants in Plasmodium falciparum: R179A (inactive) [Lee 2012a]; R179A (the mutant shows about 5% of wild type activity) [Lee 2012a]; R179K (the mutant shows about 45% of wild type activity) [Lee 2012a]; S37A (the mutant shows about 85% of wild type activity) [Lee 2012a]; Y160A (inactive) [Lee 2012a]; Y160F (inactive) [Lee 2012a]; Y175A (the mutant shows about 10% of wild type activity) [Lee 2012a]; Y175F (the mutant shows about 9% of wild type activity) [Lee 2012a]; Y181A (the mutant shows about 7% of wild type activity) [Lee 2012a]; Y181F (the mutant shows about 5% of wild type activity) [Lee 2012a]; Y19A (inactive) [Lee 2012a]; Y19F (the mutant shows about 30% of wild type activity) [Lee 2012a]; Y27A (the mutant shows about 5% of wild type activity) [Lee 2012a]; Y27F (the mutant shows about 8% of wild type activity) [Lee 2012a]; D128A (compared to the wild type enzyme, the mutant shows almost complete loss of activity with phosphoethanolamine but not with the final substrate of the methylation pathway (about 91% activity)) [Saen-Oon 2014]; D128E (compared to the wild type enzyme, the mutant shows about 90% loss of activity with phosphoethanolamine but not with the final substrate of the methylation pathway (about 182% activity)) [Saen-Oon 2014]; D128N (compared to the wild type enzyme, the mutant shows complete loss of activity with phosphoethanolamine but not with the final substrate of the methylation pathway (about 24% activity)) [Saen-Oon 2014]; D128Q (compared to the wild type enzyme, the mutant shows almost complete loss of activity with phosphoethanolamine but not with the final substrate of the methylation pathway (about 89% activity)) [Saen-Oon 2014]
Subunits in Plasmodium falciparum: x * 31000, calculated [Pessi 2004]; monopartite enzyme with a single catalytic domain [Pessi 2004]; secondary structure of wild-type and mutant enzymes, analysis of folding properties by circular dichroism spectrophotometry, overview [Reynolds 2008]; x * 29000, SDS-PAGE, recombinant protein [Krause 2018]
Molecular weight in Plasmodium falciparum: 31000 Da (x * 31000, calculated) [Pessi 2004]
pH optimum in Plasmodium falciparum: 8.6 (assay at) [Witola 2008]
Temperature optimum in Plasmodium falciparum: 30 °C (assay at) [Witola 2008]
pI in Plasmodium falciparum: 5.42 (calculated) [Pessi 2004]
Crystal structure in Plasmodium falciparum: in complex with either S-adenosyl-L-methionine (1), phosphoethanolamine (2), phosphocholine (3), sinefungin (4), or both phosphoethanolamine and S-adenosylhomocysteine (5), hanging drop vapor diffusion method, using (1) 20% (w/v) PEG-8000, 0.1 M sodium cacodylate, pH 6.5, 0.2 M sodium acetate, 20 mM tris(2-carboxyethyl) phosphine, or (2-5) 20-30% (w/v) PEG8000, 0.1 M sodium cacodylate,pH 6.5, 0.2 M sodium acetate, 5 mM 2-mercaptoethanol [Lee 2012a]; in complex with amodiaquine, hanging drop vapor diffusion method [Lee 2012b]; D128A mutant in complex with S-adenosylhomocysteine and either phosphoethanolamine or phosphocholine, hanging drop vapor diffusion method, using 20% (w/v) PEG 8000, 0.1 M sodium cacodylate (pH 6.5), 0.2 M sodium acetate, 20 mM tris(2-carboxyethyl)phosphine, and 5 mM S-adenosyl-L-homocysteine [Saen-Oon 2014]; molecular docking of inhibitors N-[5-[(9,10-dimethoxy-4-oxo-6,7-dihydro-4H-pyrimido[6,1-a]isoquinolin-2-yl)amino]pentyl]propanamide and (3S)-1-(4-hydroxyphenyl)-N-[(2S)-1-[[2-(1H-indol-3-yl)ethyl]amino]-1-oxopropan-2-yl]-5-oxopyrrolidine-3-carboxamide. Both inhibitors form hydrogen interactions with crucial tyrosine residues and also crucial amino acids of phosphatidylcholine binding site [Singh 2019]
Cloning in Plasmodium falciparum: expression in Saccharomyces cerevisiae [Pessi 2005]; via RNA isolated from different blood stages [Pessi 2004]; gene PfPMT, expression analysis [Witola 2007]; expression of wild-type and mutant enzymes in Escherichia coli, and complementation study using the mutant Saccharomyces cerevisiae strain pem1DELTApem2DELTA, overview [Reynolds 2008]; expressed in Escherichia coli BL21-CodonPlus cells [Bezsonova 2013]; expressed in Escherichia coli BL21-Codon-Plus cells [Bobenchik 2010]; expressed in Escherichia coli BL21(DE3) cells [Lee 2012a, Saen-Oon 2014]; expression in Escherichia coli [Krause 2018]
Purification in Plasmodium falciparum: recombinant wild-type and mutant enzymes from Escherichia coli by affinity chromatography [Reynolds 2008]; Ni-NTA agarose column chromatography and Superdex 75 gel filtration [Bezsonova 2013]; Ni-NTA column chromatography, gel filtration [Bobenchik 2010]; nickel-affinity column chromatography and gel filtration [Lee 2012a, Saen-Oon 2014]
Application in Plasmodium falciparum: medicine (the enzyme is an antiparasitic target) [Lee 2012a]; medicine (development of an elisa assay using PMT protein to identify a Plasmodium knowlesi infection and to differentiate Plasmodium knowlesi from a Plasmodium falciparum or Plasmodium vivax infection. The assay uses a common epitope as well as species-specific epitopes for differentiation) [Krause 2018]
Names used in Plasmodium falciparum: Pfpmt [Pessi 2005, Pessi 2004, Witola 2006, Witola 2007]; phosphoethanolamine methyltransferase [Witola 2007, Witola 2008, Reynolds 2008, Bezsonova 2013, Bobenchik 2010, Lee 2012a, Lee 2012b, Saen-Oon 2014, Bobenchik 2013]; PMT [Witola 2008, Reynolds 2008, Bezsonova 2013, Bobenchik 2010, Lee 2012a, Lee 2012b, Saen-Oon 2014, Bobenchik 2013]; PfPMT is a member of an unusual class of SAM-dependent methyltransferases [Reynolds 2008]; PEAMT [Bezsonova 2013]

Protein in Arabidopsis thaliana: NMT1 (Q9FR44) [Bolognese 2000, Mou 2002, Zou 2019]; studied in [Cruz-Ramirez 2004]; NMT2 (Q944H0) [BeGora 2010]; NMT2 (Q944H0), NMT3 (Q9C6B9), NMT1 (Q9FR44) [Lee 2017]; NMT2 (Q944H0) (isoform NMT2) [Chen 2019]
Natural substrates and products in Arabidopsis thaliana: S-adenosyl-L-methionine + ethanolamine phosphate -> S-adenosyl-L-homocysteine + N-methylethanolamine phosphate (involved in synthesis of phosphocholine and phosphatidylcholine) [Bolognese 2000, Mou 2002]; S-adenosyl-L-methionine + ethanolamine phosphate -> S-adenosyl-L-homocysteine + N-methylethanolamine phosphate (involved in production of free choline) [Mou 2002]; S-adenosyl-L-methionine + ethanolamine phosphate -> S-adenosyl-L-homocysteine + N-methylethanolamine phosphate (main step in phosphocholine biosynthesis. Inhibition of phosphocholine biosynthesis in xpl1 mutants not only alters several root developmental traits but also induces cell death in root epidermal cells) [Cruz-Ramirez 2004]
Substrates and products in Arabidopsis thaliana: S-adenosyl-L-methionine + 2-(methylamino)ethyl phosphate -> S-adenosyl-L-homocysteine + 2-(dimethylamino)ethyl phosphate [Bolognese 2000, BeGora 2010]; S-adenosyl-L-methionine + ethanolamine phosphate -> S-adenosyl-L-homocysteine + N-methylethanolamine phosphate [Bolognese 2000, Mou 2002, Cruz-Ramirez 2004]; S-adenosyl-L-methionine + phosphodimethylethanolamine -> S-adenosyl-L-homocysteine + phosphocholine [Bolognese 2000, BeGora 2010]; PMEAMT cannot use phosphoethanolamine as a substrate, but assays using phosphomethylethanolamine as a substrate result in both phosphodimethylethanolamine and phosphocholine as products. PMEAMT is inhibited by the reaction products PCho and S-adenosyl-L-homocysteine [BeGora 2010]; the enzyme cannot use phosphoethanolamine as substrate [BeGora 2010]; N,N-dimethylethanolamine phosphate + S-adenosyl-L-methionine -> choline phosphate + S-adenosyl-L-homocysteine [BeGora 2010, Lee 2017, Chen 2019]; N-methylethanolamine phosphate + S-adenosyl-L-methionine -> N,N-dimethylethanolamine phosphate + S-adenosyl-L-homocysteine [BeGora 2010, Lee 2017, Chen 2019]; ethanolamine phosphate + S-adenosyl-L-methionine -> N-methylethanolamine phosphate + S-adenosyl-L-homocysteine [Lee 2017, Chen 2019]; the two NMT2 isoforms have the in vitro capacity to catalyze the triple methylation of phosphoethanolamine to produce choline phosphate, but with different efficiencies [Chen 2019]
Inhibitors (-) in Arabidopsis thaliana: not inhibited by 5 mM choline [BeGora 2010]; phosphocholine (47% activity in the presence of 1 mM, 17% activity in the presence of 5 mM) [BeGora 2010]; S-adenosyl-L-homocysteine (73% activity in the presence of 0.01 mM, 18% activity in the presence of 0.2 mM) [BeGora 2010]
KM in Arabidopsis thaliana: 0.03 mM for N,N-dimethylethanolamine phosphate (pH and temperature not specified in the publication) [BeGora 2010]; 0.16 mM for N-methylethanolamine phosphate (pH and temperature not specified in the publication) [BeGora 2010]; 0.069 mM for S-adenosyl-L-methionine (cosubstrate ethanolamine phosphate, pH 8.0, temperature not specified in the publication) [Lee 2017]; 0.0897 mM for S-adenosyl-L-methionine (cosubstrate ethanolamine phosphate, pH 8.0, temperature not specified in the publication) [Lee 2017]; 0.093 mM for S-adenosyl-L-methionine (cosubstrate N,N-dimethylethanolamine phosphate, pH 8.0, temperature not specified in the publication) [Lee 2017]; 0.156 mM for Ethanolamine phosphate (pH 8.0, temperature not specified in the publication) [Lee 2017]; 0.201 mM for N-methylethanolamine phosphate (pH 8.0, temperature not specified in the publication) [Lee 2017]; 0.212 mM for S-adenosyl-L-methionine (cosubstrate N,N-dimethylethanolamine phosphate, pH 8.0, temperature not specified in the publication) [Lee 2017]; 0.215 mM for S-adenosyl-L-methionine (cosubstrate N,N-dimethylethanolamine phosphate, pH 8.0, temperature not specified in the publication) [Lee 2017]; 0.249 mM for N,N-dimethylethanolamine phosphate (pH 8.0, temperature not specified in the publication) [Lee 2017]; 0.278 mM for N-methylethanolamine phosphate (pH 8.0, temperature not specified in the publication) [Lee 2017]; 0.284 mM for Ethanolamine phosphate (pH 8.0, temperature not specified in the publication) [Lee 2017]; 0.308 mM for S-adenosyl-L-methionine (cosubstrate ethanolamine phosphate, pH 8.0, temperature not specified in the publication) [Lee 2017]; 0.408 mM for Ethanolamine phosphate (pH 8.0, temperature not specified in the publication) [Lee 2017]; 0.507 mM for N,N-dimethylethanolamine phosphate (pH 8.0, temperature not specified in the publication) [Lee 2017]; 0.577 mM for N-methylethanolamine phosphate (pH 8.0, temperature not specified in the publication) [Lee 2017]; 0.653 mM for N,N-dimethylethanolamine phosphate (pH 8.0, temperature not specified in the publication) [Lee 2017]
kcat in Arabidopsis thaliana: 0.03 s-1 for S-adenosyl-L-methionine (cosubstrate N,N-dimethylethanolamine phosphate, pH 8.0, temperature not specified in the publication) [Lee 2017]; 0.04 s-1 for N-methylethanolamine phosphate (pH 8.0, temperature not specified in the publication) [Lee 2017]; 0.04 s-1 for N,N-dimethylethanolamine phosphate (pH 8.0, temperature not specified in the publication) [Lee 2017]; 0.06 s-1 for S-adenosyl-L-methionine (cosubstrate ethanolamine phosphate, pH 8.0, temperature not specified in the publication) [Lee 2017]; 0.09 s-1 for Ethanolamine phosphate (pH 8.0, temperature not specified in the publication) [Lee 2017]; 0.13 s-1 for S-adenosyl-L-methionine (cosubstrate ethanolamine phosphate, pH 8.0, temperature not specified in the publication) [Lee 2017]; 0.14 s-1 for N-methylethanolamine phosphate (pH 8.0, temperature not specified in the publication) [Lee 2017]; 0.17 s-1 for S-adenosyl-L-methionine (cosubstrate N,N-dimethylethanolamine phosphate, pH 8.0, temperature not specified in the publication) [Lee 2017]; 0.21 s-1 for Ethanolamine phosphate (pH 8.0, temperature not specified in the publication) [Lee 2017]; 0.21 s-1 for N-methylethanolamine phosphate (pH 8.0, temperature not specified in the publication) [Lee 2017]; 0.21 s-1 for S-adenosyl-L-methionine (cosubstrate N,N-dimethylethanolamine phosphate, pH 8.0, temperature not specified in the publication) [Lee 2017]; 0.22 s-1 for N,N-dimethylethanolamine phosphate (pH 8.0, temperature not specified in the publication) [Lee 2017]; 0.27 s-1 for Ethanolamine phosphate (pH 8.0, temperature not specified in the publication) [Lee 2017]; 0.27 s-1 for N,N-dimethylethanolamine phosphate (pH 8.0, temperature not specified in the publication) [Lee 2017]; 0.27 s-1 for S-adenosyl-L-methionine (cosubstrate ethanolamine phosphate, pH 8.0, temperature not specified in the publication) [Lee 2017]
kcat/KM in Arabidopsis thaliana: 0.161 mM-1 s-1 for N,N-dimethylethanolamine phosphate (pH 8.0, temperature not specified in the publication) [Lee 2017]; 0.209 mM-1 s-1 for N-methylethanolamine phosphate (pH 8.0, temperature not specified in the publication) [Lee 2017]; 0.266 mM-1 s-1 for S-adenosyl-L-methionine (cosubstrate N,N-dimethylethanolamine phosphate, pH 8.0, temperature not specified in the publication) [Lee 2017]; 0.305 mM-1 s-1 for Ethanolamine phosphate (pH 8.0, temperature not specified in the publication) [Lee 2017]; 0.367 mM-1 s-1 for N-methylethanolamine phosphate (pH 8.0, temperature not specified in the publication) [Lee 2017]; 0.408 mM-1 s-1 for N,N-dimethylethanolamine phosphate (pH 8.0, temperature not specified in the publication) [Lee 2017]; 0.433 mM-1 s-1 for N,N-dimethylethanolamine phosphate (pH 8.0, temperature not specified in the publication) [Lee 2017]; 0.489 mM-1 s-1 for N-methylethanolamine phosphate (pH 8.0, temperature not specified in the publication) [Lee 2017]; 0.658 mM-1 s-1 for Ethanolamine phosphate (pH 8.0, temperature not specified in the publication) [Lee 2017]; 0.767 mM-1 s-1 for S-adenosyl-L-methionine (cosubstrate N,N-dimethylethanolamine phosphate, pH 8.0, temperature not specified in the publication) [Lee 2017]; 0.866 mM-1 s-1 for S-adenosyl-L-methionine (cosubstrate ethanolamine phosphate, pH 8.0, temperature not specified in the publication) [Lee 2017]; 0.897 mM-1 s-1 for S-adenosyl-L-methionine (cosubstrate ethanolamine phosphate, pH 8.0, temperature not specified in the publication) [Lee 2017]; 1.006 mM-1 s-1 for S-adenosyl-L-methionine (cosubstrate N,N-dimethylethanolamine phosphate, pH 8.0, temperature not specified in the publication) [Lee 2017]; 1.314 mM-1 s-1 for Ethanolamine phosphate (pH 8.0, temperature not specified in the publication) [Lee 2017]; 1.453 mM-1 s-1 for S-adenosyl-L-methionine (cosubstrate ethanolamine phosphate, pH 8.0, temperature not specified in the publication) [Lee 2017]
Specific activity in Arabidopsis thaliana: 0.0085 µmol/min/mg (with phosphodimethylethanolamine as substrate) [Bolognese 2000]; 0.013 µmol/min/mg (with phosphoethanolamine as substrate) [Bolognese 2000]

References:
[Bolognese 2000] Bolognese, C.P.; McGraw, P. The isolation and characterization in yeast of a gene for Arabidopsis S-adenosylmethionine:phospho-ethanolamine N-methyltransferase (2000), Plant Physiol., 124, 1800-1813.
[Mou 2002] Mou, Z.; Wang, X.; Fu, Z.; Dai, Y.; Han, C.; Ouyang, J.; Bao, F.; Hu, Y.; Li, J. Silencing of phosphoethanolamine N-methyltransferase results in temperature-sensitive male sterility and salt hypersensitivity in Arabidopsis (2002), Plant Cell, 14, 2031-2043.
[Pessi 2005] Pessi, G.; Choi, J.Y.; Reynolds, J.M.; Voelker, D.R.; Mamoun, C.B. In vivo evidence for the specificity of Plasmodium falciparum phosphoethanolamine methyltransferase and its coupling to the Kennedy pathway (2005), J. Biol. Chem., 280, 12461-12466.
[Cruz-Ramirez 2004] Cruz-Ramirez, A.; Lopez-Bucio, J.; Ramirez-Pimentel, G.; Zurita-Silva, A.; Sanchez-Calderon, L.; Ramirez-Chavez, E.; Gonzalez-Ortega, E.; Herrera-Estrella, L. The xipotl mutant of Arabidopsis reveals a critical role for phospholipid metabolism in root system development and epidermal cell integrity (2004), Plant Cell, 16, 2020-2034.
[Pessi 2004] Pessi, G.; Kociubinski, G.; Mamoun, C.B. A pathway for phosphatidylcholine biosynthesis in Plasmodium falciparum involving phosphoethanolamine methylation (2004), Proc. Natl. Acad. Sci. USA, 101, 6206-6211.
[Witola 2006] Witola, W.H.; Pessi, G.; El Bissati, K.; Reynolds, J.M.; Mamoun, C.B. Localization of the phosphoethanolamine methyltransferase of the human malaria parasite Plasmodium falciparum to the Golgi apparatus (2006), J. Biol. Chem., 281, 21305-21311.
[Witola 2007] Witola, W.H.; Ben Mamoun, C. Choline induces transcriptional repression and proteasomal degradation of the malarial phosphoethanolamine methyltransferase (2007), Eukaryot. Cell, 6, 1618-1624.
[Witola 2008] Witola, W.H.; El Bissati, K.; Pessi, G.; Xie, C.; Roepe, P.D.; Ben Mamoun, C. Disruption of the Plasmodium falciparum PfPMT gene results in a complete loss of phosphatidylcholine biosynthesis via the SDPM pathway and severe growth and survival defects (2008), J. Biol. Chem., 283, 27636-27643.
[Reynolds 2008] Reynolds, J.M.; Takebe, S.; Choi, J.Y.; El Bissati, K.; Witola, W.H.; Bobenchik, A.M.; Hoch, J.C.; Voelker, D.R.; Mamoun, C.B. Biochemical and genetic analysis of the phosphoethanolamine methyltransferase of the human malaria parasite Plasmodium falciparum (2008), J. Biol. Chem., 283, 7894-7900.
[Bezsonova 2013] Bezsonova, I.; Rujan, I.; Bobenchik, A.M.; Gorbatyuk, V.; Maciejewski, M.W.; Gorbatyuk, O.; Hao, B.; Arthanari, H.; Mamoun, C.B.; Hoch, J.C. 1H, 13C, and 15N chemical shift assignments for PfPMT, a phosphoethanolamine methyltransferase from Plasmodium falciparum (2013), Biomol. NMR Assign., 7, 17-20.
[Bobenchik 2010] Bobenchik, A.M.; Choi, J.Y.; Mishra, A.; Rujan, I.N.; Hao, B.; Voelker, D.R.; Hoch, J.C.; Mamoun, C.B. Identification of inhibitors of Plasmodium falciparum phosphoethanolamine methyltransferase using an enzyme-coupled transmethylation assay (2010), BMC Biochem., 11, 4-4.
[BeGora 2010] BeGora, M.D.; Macleod, M.J.; McCarry, B.E.; Summers, P.S.; Weretilnyk, E.A. Identification of phosphomethylethanolamine N-methyltransferase from Arabidopsis and its role in choline and phospholipid metabolism (2010), J. Biol. Chem., 285, 29147-29155.
[Lee 2012a] Lee, S.G.; Kim, Y.; Alpert, T.D.; Nagata, A.; Jez, J.M. Structure and reaction mechanism of phosphoethanolamine methyltransferase from the malaria parasite Plasmodium falciparum: an antiparasitic drug target (2012), J. Biol. Chem., 287, 1426-1434.
[Lee 2012b] Lee, S.G.; Alpert, T.D.; Jez, J.M. Crystal structure of phosphoethanolamine methyltransferase from Plasmodium falciparum in complex with amodiaquine (2012), Bioorg. Med. Chem. Lett., 22, 4990-4993.
[Saen-Oon 2014] Saen-Oon, S.; Lee, S.G.; Jez, J.M.; Guallar, V. An alternative mechanism for the methylation of phosphoethanolamine catalyzed by Plasmodium falciparum phosphoethanolamine methyltransferase (2014), J. Biol. Chem., 289, 33815-33825.
[Bobenchik 2013] Bobenchik, A.M.; Witola, W.H.; Augagneur, Y.; Nic Lochlainn, L.; Garg, A.; Pachikara, N.; Choi, J.Y.; Zhao, Y.O.; Usmani-Brown, S.; Lee, A.; Adjalley, S.H.; Samanta, S.; Fidock, D.A.; Voelker, D.R.; Fikrig, E.; Ben Mamoun, C. Plasmodium falciparum phosphoethanolamine methyltransferase is essential for malaria transmission (2013), Proc. Natl. Acad. Sci. USA, 110, 18262-18267.
[Singh 2019] Singh, J.; Mansuri, R.; Vijay, S.; Sahoo, G.C.; Sharma, A.; Kumar, M. Docking predictions based Plasmodium falciparum phosphoethanolamine methyl transferase inhibitor identification and in-vitro antimalarial activity analysis (2019), BMC Chem., 13, 43 .
[Lee 2017] Lee, S.G.; Jez, J.M. Conformational changes in the di-domain structure of Arabidopsis phosphoethanolamine methyltransferase leads to active-site formation (2017), J. Biol. Chem., 292, 21690-21702 .
[Zou 2019] Zou, Y.; Zhang, X.; Tan, Y.; Huang, J.B.; Zheng, Z.; Tao, L.Z. Phosphoethanolamine N-methyltransferase 1 contributes to maintenance of root apical meristem by affecting ROS and auxin-regulated cell differentiation in Arabidopsis (2019), New Phytol., 224, 258-273 .
[Chen 2019] Chen, W.; Taylor, M.C.; Barrow, R.A.; Croyal, M.; Masle, J. Loss of phosphoethanolamine N-methyltransferases abolishes phosphatidylcholine synthesis and is lethal (2019), Plant Physiol., 179, 124-142 .
[Krause 2018] Krause, R.; Goldring, J. Phosphoethanolamine-N-methyltransferase is a potential biomarker for the diagnosis of P. knowlesi and P. falciparum malaria (2018), PLoS ONE, 13, e0193833 .